EC 7.6.2.6: ABC-type guanine transporter (BRENDA)

Protein in Drosophila melanogaster: studied in [Mackenzie 1999, Kuwana 1996, Tearle 1989, Dreesen 1988]
Natural substrates and products in Drosophila melanogaster: ATP + H2O + guanine/out -> ADP + phosphate + guanine/in [Mackenzie 1999, Kuwana 1996, Tearle 1989, Dreesen 1988]; ATP + H2O + tryptophan/out -> ADP + phosphate + tryptophan/in [Mackenzie 1999, Kuwana 1996, Tearle 1989, Dreesen 1988]
Localisation in Drosophila melanogaster: integral to membrane (integral, protein products encoded by the white and brown genes) [Mackenzie 1999, Dreesen 1988]
Variants in Drosophila melanogaster: F590G (major decrease in red eye color pigments, guanine transport affected) [Mackenzie 1999]; G243S (major decrease in red and brown eye color pigments, guanine and tryptophan transport affected) [Mackenzie 1999]; G589E (major decrease in red eye color pigments, guanine transport affected) [Mackenzie 1999]; H298N (major decrease in red and brown eye color pigments, guanine and tryptophan transport affected) [Mackenzie 1999]
Subunits in Drosophila melanogaster: ABC-transporter [Mackenzie 1999, Kuwana 1996]; eukaryotic ABC-transporter, components involved are the products of the genes white, scarlet, brown [Kuwana 1996]
Cloning in Drosophila melanogaster: cloning of the scarlet gene [Tearle 1989]; cloning of the brown gene [Dreesen 1988]

References:
[Mackenzie 1999] Mackenzie, S.M.; Brooker, M.R.; Gill, T.R.; Cox, G.B.; Howells, A.J.; Ewart, G.D. Mutations in the white gene of Drosophila melanogaster affecting ABC transporters that determine eye colouration (1999), Biochim. Biophys. Acta, 1419, 173-185.
[Kuwana 1996] Kuwana, H.; Shimizu-Nishikawa, K.; Iwahana, H.; Yamamoto, D. Molecular cloning and characterization of the ABC transporter expressed in Trachea (ATET) gene from Drosophila melanogaster (1996), Biochim. Biophys. Acta, 1309, 47-52.
[Tearle 1989] Tearle, R.G.; Belote, J.M.; McKeown, M.; Baker, B.S.; Howells, A.J. Cloning and characterization of the scarlet gene of Drosophila melanogaster (1989), Genetics, 122, 595-606.
[Dreesen 1988] Dreesen, T.D.; Johnson, D.H.; Henikoff, S. The brown protein of Drosophila melanogaster is similar to the white protein and to components of active transport complexes (1988), Mol. Cell. Biol., 8, 5206-5215.